AKAP5: innate immunity interactions
Curated in InnateDB. Organism: Homo sapiens.

ADRB2 physically associates with AKAP5 (physical association). coimmunoprecipitation, epithelial cell, embryonic kidney cell line, PMID 10753752